Organism: Homo sapiens

Ligands in cell-cell communication lists:
TNC (Tenascin): listed by Baccin 2019 (via LIANA), CellChatDB (via LIANA), CellChatDB v2, CellPhoneDB (via LIANA), CellPhoneDB v5, LIANA consensus, OmniPath ligrecextra; TENASCIN signalling; ecm-receptor; KEGG: hsa04512; Adhesion by tenascin; ligand-receptor; PMID 23958855
FN1 (Fibronectin): listed by Baccin 2019 (via LIANA), CellChatDB (via LIANA), CellChatDB v2, Cellinker (via LIANA), LIANA consensus, OmniPath ligrecextra; FN1 signalling; ecm-receptor; KEGG: hsa04512; stimulation; PMID 33731188, 1532572, 16988024, 8120056
SPP1 (Osteopontin): listed by Baccin 2019 (via LIANA), CellChatDB (via LIANA), CellChatDB v2, Cellinker (via LIANA), LIANA consensus; SPP1 signalling; secreted signaling; PMID 21907263
DSPP (Dentin sialophosphoprotein): listed by CellChatDB (via LIANA), CellChatDB v2, LIANA consensus, OmniPath ligrecextra; DSPP signalling; ecm-receptor; KEGG: hsa04512
TGFB1 (Transforming growth factor beta-1 proprotein): listed by Baccin 2019 (via LIANA), CellPhoneDB (via LIANA), CellPhoneDB v5, LIANA consensus; Signaling by Transforming growth factor; ligand-receptor
TNN (Tenascin-N): listed by CellChatDB (via LIANA), CellChatDB v2, LIANA consensus, OmniPath ligrecextra; TENASCIN signalling; ecm-receptor; KEGG: hsa04512
TNR (Tenascin-R): listed by CellChatDB (via LIANA), CellChatDB v2, LIANA consensus, OmniPath ligrecextra; TENASCIN signalling; ecm-receptor; KEGG: hsa04512
TNXB (Tenascin-X): listed by CellChatDB (via LIANA), CellChatDB v2, LIANA consensus, OmniPath ligrecextra; TENASCIN signalling; ecm-receptor; KEGG: hsa04512
TGFB3 (Transforming growth factor beta-3 proprotein): listed by CellPhoneDB v5; Signaling by Transforming growth factor; ligand-receptor

Receptor: ITGAV+ITGB6